enterobactin biosynthesis

Source: MetaCyc pathway diagram

Processes:
1. chorismate <=> isochorismate
   catalysed by: isochorismate synthase; EntC; PchA; DhbC; MenF; isochorismate synthase [chloroplast]; VibC; MenF (needs or is activated by Mg2+) (inhibited by L-dithiothreitol, N-ethylmaleimide, 2-mercaptoethanol); salicylate synthase
2. isochorismate + H2O => (2S,3S)-2,3-dihydroxy-2,3-dihydrobenzoate + pyruvate
   catalysed by: DhbB; b0595; VibB
3. (2S,3S)-2,3-dihydroxy-2,3-dihydrobenzoate + NAD+ => NADH + 2,3-dihydroxybenzoate + H+
   catalysed by: VibA; DhbA; EntA
4. 2,3-dihydroxybenzoate + ATP + H+ => (2,3-dihydroxybenzoyl)adenylate + diphosphate
   catalysed by: VibE
5. [EntF L-seryl-carrier protein] + coenzyme A => a holo-[EntF L-seryl-carrier protein] + 3',5'-ADP + H+
   catalysed by: EntD [plasma membrane] (inhibited by EntB [plasma membrane])
6. ATP + ser + H+ => (L-seryl)adenylate + diphosphate
   catalysed by: mycosporine glycine seryltransferase
7. a holo-[EntF L-seryl-carrier protein] + (L-seryl)adenylate => a seryl-[EntF L-seryl-carrier protein] + AMP + H+
8. a 2,3-dihydroxybenzoyl-[EntB aryl-carrier protein] + a seryl-[EntF L-seryl-carrier protein] => a holo-[EntB aryl-carrier protein] + H+ + a DHB-seryl-[EntF L-seryl-carrier protein]
   catalysed by: holo [EntF peptidyl-carrier protein] [enterobactin synthetase complex]
9. coenzyme A + [EntB aryl-carrier protein] => H+ + 3',5'-ADP + a holo-[EntB aryl-carrier protein]
   catalysed by: EntD [plasma membrane] (inhibited by EntB [plasma membrane])
10. (2,3-dihydroxybenzoyl)adenylate + a holo-[EntB aryl-carrier protein] => H+ + a 2,3-dihydroxybenzoyl-[EntB aryl-carrier protein] + AMP
11. 3 a DHB-seryl-[EntF L-seryl-carrier protein] => 3 a holo-[EntF L-seryl-carrier protein] + enterobactin
   catalysed by: holo [EntF peptidyl-carrier protein] [enterobactin synthetase complex]

Identifier: ENTBACSYN-PWY
